Phosphorylated cyclin-dependent kinase 1 (Cyclin-dependent kinase 1, CDC28, UniProt P00546)

Organism: Saccharomyces cerevisiae S288C
Modifications: Phosphate on CDC28
EC: 2.7.11.22

Regulation
Mitosis inhibitor protein kinase SWE1 inhibits (-) Phosphorylated cyclin-dependent kinase 1

Function
Cyclin-dependent kinase (CDK) catalytic subunit; master regulator of mitotic and meiotic cell cycles; alternately associates with G1, S, G2/M phase cyclins, which provide substrate specificity; regulates basal transcription, chromosome dynamics, growth, morphogenesis; transcript induction in osmostress involves antisense RNA; human homologs CDK1, CDK2, CDK3 can each complement yeast cdc28 thermosensitive mutants; human CDK1, CDK2 can each complement yeast cdc28 null mutant . - Yeast Genome